ING5-MYST3 (ING5-NYST3(MOZ) HAT)
Signalling relations curated in SPIKE. Organism: Homo sapiens.

Complex with members: ING5, BRPF1, KAT6A, BRD1
Interacts with: MCM2-7 [PMID 16387653]